MNXR134840: b-ketoacyl synthetase (Anteiso-C17:0)

Reaction: 6 malonyl-CoA + (2S)-2-methylbutanoyl-CoA + 12 NADPH = 6 CO2 + fa12 + 12 NADP(+) + 7 CoA + 5 H2O
Not balanced or not checked.
Compounds:
- malonyl-CoA (MNXM1106093; chebi:57384), C24H33N7O19P3S, charge -5, SMILES CC(C)(COP(=O)([O-])OP(=O)([O-])OC[C@H]1O[C@@H](N2C=NC3=C2N=CN=C3N)[C@H](O)[C@@H]1OP(=O)([O-])[O-])[C@@H](O)C(=O)NCCC(=O)NCCSC(=O)CC(=O)[O-]
- (2S)-2-methylbutanoyl-CoA (MNXM1364163; chebi:88166), C26H40N7O17P3S, charge -4, SMILES CC[C@H](C)C(=O)SCCNC(=O)CCNC(=O)[C@H](O)C(C)(C)COP(=O)([O-])OP(=O)([O-])OC[C@H]1O[C@@H](N2C=NC3=C2N=CN=C3N)[C@H](O)[C@@H]1OP(=O)([O-])[O-]
- NADPH (MNXM738702; chebi:57783), C21H26N7O17P3, charge -4, SMILES NC(=O)C1=CN([C@@H]2O[C@H](COP(=O)([O-])OP(=O)([O-])OC[C@H]3O[C@@H](N4C=NC5=C4N=CN=C5N)[C@H](OP(=O)([O-])[O-])[C@@H]3O)[C@@H](O)[C@H]2O)C=CC1
- CO2 (MNXM13; chebi:16526), CO2, charge 0, SMILES O=C=O
- fa12 (MNXM4587; seedM:cpd11433)
- NADP(+) (MNXM5; chebi:58349), C21H25N7O17P3, charge -3, SMILES NC(=O)C1=CC=C[N+]([C@@H]2O[C@H](COP(=O)([O-])OP(=O)([O-])OC[C@H]3O[C@@H](N4C=NC5=C4N=CN=C5N)[C@H](OP(=O)([O-])[O-])[C@@H]3O)[C@@H](O)[C@H]2O)=C1
- CoA (MNXM727276; chebi:57287), C21H32N7O16P3S, charge -4, SMILES CC(C)(COP(=O)([O-])OP(=O)([O-])OC[C@H]1O[C@@H](N2C=NC3=C2N=CN=C3N)[C@H](O)[C@@H]1OP(=O)([O-])[O-])[C@@H](O)C(=O)NCCC(=O)NCCS
- H2O (WATER; mnx:WATER), H2O, charge 0, SMILES [H]O[H]

The same reaction in each source database:
- ModelSEED rxn05276 (b-ketoacyl synthetase (Anteiso-C17:0); KAS12): 12 NADPH + 17 H+ + 6 Malonyl-CoA + 2-Methylbutyryl-CoA = 5 H2O + 12 NADP + 7 CoA + 6 CO2 + fa12
